Organism: Rhizobium leguminosarum bv. trifolii (strain WSM2304)

Sub-pathway: acetoacetate and fumarate from L-phenylalanine
Step 4 of 6: Homogentisate 1,2-dioxygenase, gene hmgA (Rleg2_1407), UniProt B5ZZA8, EC 1.13.11.5
  homogentisate + O2 = 4-maleylacetoacetate + H(+) [RHEA:15449]
  Cofactors: Fe cation
  Function: Involved in the catabolism of homogentisate (2,5-dihydroxyphenylacetate or 2,5-OH-PhAc), a central intermediate in the degradation of phenylalanine and tyrosine. Catalyzes the oxidative ring cleavage of the aromatic ring of homogentisate to yield maleylacetoacetate.
  Evidence for the pathway: by sequence model

Pathway: L-phenylalanine degradation (amino-acid degradation) in Rhizobium leguminosarum bv. trifolii (strain WSM2304).
